Pathway: L-arginine degradation via ADI pathway
Organism: Campylobacter jejuni subsp. jejuni serotype O:6 (strain 81116 / NCTC 11828)

Class: Amino-acid degradation

Sub-pathway: carbamoyl phosphate from L-arginine
Step 2 of 2: Ornithine carbamoyltransferase, gene arcB (C8J_0931), UniProt A8FM43, EC 2.1.3.3
  carbamoyl phosphate + L-ornithine = L-citrulline + phosphate + H(+) [RHEA:19513]
  Location: Cytoplasm
  Evidence for the pathway: by sequence model
